Il10 (MGI:MGI:96537)
Organism: Mus musculus
Type: Gene Ontology causal activity model

Annotated activities:
- Il10 has cytokine activity [direct assay: PMID 11027433]
- Il10 acts causally upstream of or within defense response to protozoan [direct assay: PMID 19047410]
- Il10 acts causally upstream of or within negative regulation of chronic inflammatory response to antigenic stimulus [mutant phenotype: PMID 12452830]
- Il10 acts causally upstream of or within negative regulation of tumor necrosis factor production [mutant phenotype: PMID 12452830]
- Il10 acts causally upstream of or within cellular response to lipopolysaccharide [direct assay: PMID 19047410]
- Il10 acts causally upstream of or within cellular response to hepatocyte growth factor stimulus [direct assay: PMID 21072211]
- Il10 acts causally upstream of or within negative regulation of inflammatory response [mutant phenotype: PMID 18270204]
- Il10 acts causally upstream of or within negative regulation of myeloid dendritic cell activation [mutant phenotype: PMID 15240714]
- Il10 acts causally upstream of or within negative regulation of interleukin-12 production [mutant phenotype: PMID 15240714]
- Il10 acts causally upstream of or within positive regulation of B cell apoptotic process [sequence orthology: PMID 9184696]
- Il10 acts causally upstream of or within regulation of gene expression [sequence orthology: PMID 9184696]
- Il10 acts causally upstream of or within negative regulation of B cell proliferation [sequence orthology: PMID 9184696]
- Il10 acts causally upstream of or within negative regulation of type II interferon production [mutant phenotype: PMID 12452830]
- Il10 acts causally upstream of or within branching involved in labyrinthine layer morphogenesis [mutant phenotype: PMID 12842419]
- Il10 acts causally upstream of or within defense response to bacterium [direct assay: PMID 10899905]
- Il10 acts causally upstream of or within positive regulation of MHC class II biosynthetic process [direct assay: PMID 11027433]
Other statements:
- Il10 (located in extracellular region (part of macrophage)) [direct assay: PMID 10899905]
- Il10 (located in extracellular region (part of plasma)) [direct assay: PMID 10545106]
- Il10 (located in extracellular region (part of serum)) [direct assay: PMID 16275384]
- Il10 (located in extracellular region) [direct assay: PMID 15240714]